Organism: Shewanella sp. (strain DB6705)

Sub-pathway: L-homoserine from L-aspartate
Step 2 of 3: Aspartate-semialdehyde dehydrogenase, gene asd, UniProt Q56732, EC 1.2.1.11
  L-aspartate 4-semialdehyde + phosphate + NADP(+) = 4-phospho-L-aspartate + NADPH + H(+) [RHEA:24284]
  Evidence for the pathway: by sequence model

Pathway: L-methionine biosynthesis via de novo pathway (amino-acid biosynthesis) in Shewanella sp. (strain DB6705).
